TLR10: innate immunity interactions
Curated in InnateDB. Organism: Homo sapiens.

- Complex of 3 interactors (physical association). anti tag coimmunoprecipitation, epithelial cell, embryonic kidney cell line, PMID 20348427
- TLR10 interacts with TP53 (transcriptional regulation; TLR10 dna). chromatin immunoprecipitation assay, T cell, peripheral blood, PMID 21483755
- TLR10 physically interacts with CAT (physical interaction). two hybrid, PMID 16482509
- TLR10 physically interacts with ECHS1 (physical interaction). two hybrid, PMID 16482509
- TLR10 physically interacts with FLNA (physical interaction). two hybrid, PMID 16482509
- TLR10 physically interacts with FUT7 (physical interaction). two hybrid, PMID 16482509
- TLR10 physically interacts with GLDC (physical interaction). two hybrid, PMID 16482509
- TLR10 physically interacts with LUC7L3 (physical interaction). two hybrid, PMID 16482509
- TLR10 physically interacts with MYD88 (physical interaction). anti tag coimmunoprecipitation, kidney cell line, PMID 15728506
- TLR10 physically interacts with PTPN6 (physical interaction). two hybrid, PMID 16482509
- TLR10 physically interacts with TLR1 (physical interaction). anti tag coimmunoprecipitation, kidney cell line, PMID 15728506
- TLR10 physically interacts with TLR10 (physical interaction). anti tag coimmunoprecipitation, kidney cell line, PMID 15728506
- TLR10 physically interacts with TLR2 (physical interaction). anti tag coimmunoprecipitation, kidney cell line, PMID 15728506